MNXR96898: Carnithine acetylcarnithine carrier mitochondrial

Reaction: (R)-carnitine [side 1] + O-acetyl-(R)-carnitine [side 2] = (R)-carnitine [side 2] + O-acetyl-(R)-carnitine [side 1]
Mass and charge balanced. Transport between compartments.
Compounds:
- (R)-carnitine (MNXM1105737; chebi:16347), C7H15NO3, charge 0, SMILES C[N+](C)(C)C[C@H](O)CC(=O)[O-]
- O-acetyl-(R)-carnitine (MNXM726103; chebi:57589), C9H17NO4, charge 0, SMILES CC(=O)O[C@H](CC(=O)[O-])C[N+](C)(C)C
EC numbers: 2.A.29.8.3

The same reaction in each source database:
- BiGG CRNCARtm (Carnithine acetylcarnithine carrier mitochondrial): L-Carnitine [cytosol] + O Acetylcarnitine C9H17NO4 [mitochondrion] = O Acetylcarnitine C9H17NO4 [cytosol] + L-Carnitine [mitochondrion]
- BiGG CRNCARtp (Carnitine acetylcarnitine carrier peroxisomal): O Acetylcarnitine C9H17NO4 [cytosol] + L-Carnitine [peroxisome] = L-Carnitine [cytosol] + O Acetylcarnitine C9H17NO4 [peroxisome]
- BiGG r0995 (Mitochondrial Carrier (MC)): O Acetylcarnitine C9H17NO4 [cytosol] + L-Carnitine [endoplasmic reticulum] = L-Carnitine [cytosol] + O Acetylcarnitine C9H17NO4 [endoplasmic reticulum]
- Rhea 49908: O-acetyl-(R)-carnitine(in) + (R)-carnitine(out) = O-acetyl-(R)-carnitine(out) + (R)-carnitine(in)
- ModelSEED rxn09774 (Transport of L-carnitine and O-acyl-L-carnitine; TRANS-RXN-177.cm.metaexp.O-ACETYLCARNITINE_O-ACETYLCARNITINE; carnithine-acetylcarnithine carrier; carnitine carrier; carnitine-acetylcarnitine carrier): Carnitine [outside] + O-Acetylcarnitine [inside] = Carnitine [inside] + O-Acetylcarnitine [outside]
- ModelSEED rxn09859 (Transport of L-carnitine and O-acyl-L-carnitine; TRANS-RXN-177.cx.metaexp.O-ACETYLCARNITINE_O-ACETYLCARNITINE; carnithine-acetylcarnithine carrier; carnitine carrier; carnitine-acetylcarnitine carrier): Carnitine [inside] + O-Acetylcarnitine [outside] = Carnitine [outside] + O-Acetylcarnitine [inside]
